# KMN complex
Organism: Homo sapiens
Complex Portal accession: CPX-5645
Also called: KMN protein network; Knl1, Mis12 and Ndc80 supercomplex; NMS complex

Part of the protein architecture within kinetochores that links centromeric DNA to the plus ends of spindle microtubules.

Gene Ontology: kinetochore (GO:0000776)

Components:
- the complex Ndc80 complex (CPX-550)
- the complex Kinetochore MIS12 complex (CPX-5643)
- the complex Kinetochore KNL1 complex (CPX-5644)

All protein subunits: DSN1, KNL1, MIS12, NDC80, NSL1, NUF2, PMF1, SPC24, SPC25, ZWINT
Evidence: biological system reconstruction evidence based on inference from background scientific knowledge used in manual assertion (ECO:0005547)
References: PMID 23418356